MNXR99445: fatty acid synthase - penta-methyl octacosanoic acid

Reaction: (S)-methylmalonyl-CoA (MNXM1107904) + Tetra-methyl hexacosanoate (MNXM6448) + 2 NADPH (MNXM738702) = CO2 (MNXM13) + 2 NADP(+) (MNXM5) + CoA (MNXM727276) + Penta-methyl octacosanoate (MNXM7626) + H2O (WATER)
Not balanced or not checked.
Compounds:
- (S)-methylmalonyl-CoA (MNXM1107904; chebi:57327), C25H35N7O19P3S, charge -5, SMILES C[C@@H](C(=O)[O-])C(=O)SCCNC(=O)CCNC(=O)[C@H](O)C(C)(C)COP(=O)([O-])OP(=O)([O-])OC[C@H]1O[C@@H](N2C=NC3=C2N=CN=C3N)[C@H](O)[C@@H]1OP(=O)([O-])[O-]
- Tetra-methyl hexacosanoate (MNXM6448; biggM:tamhexc)
- NADPH (MNXM738702; chebi:57783), C21H26N7O17P3, charge -4, SMILES NC(=O)C1=CN([C@@H]2O[C@H](COP(=O)([O-])OP(=O)([O-])OC[C@H]3O[C@@H](N4C=NC5=C4N=CN=C5N)[C@H](OP(=O)([O-])[O-])[C@@H]3O)[C@@H](O)[C@H]2O)C=CC1
- CO2 (MNXM13; chebi:16526), CO2, charge 0, SMILES O=C=O
- NADP(+) (MNXM5; chebi:58349), C21H25N7O17P3, charge -3, SMILES NC(=O)C1=CC=C[N+]([C@@H]2O[C@H](COP(=O)([O-])OP(=O)([O-])OC[C@H]3O[C@@H](N4C=NC5=C4N=CN=C5N)[C@H](OP(=O)([O-])[O-])[C@@H]3O)[C@@H](O)[C@H]2O)=C1
- CoA (MNXM727276; chebi:57287), C21H32N7O16P3S, charge -4, SMILES CC(C)(COP(=O)([O-])OP(=O)([O-])OC[C@H]1O[C@@H](N2C=NC3=C2N=CN=C3N)[C@H](O)[C@@H]1OP(=O)([O-])[O-])[C@@H](O)C(=O)NCCC(=O)NCCS
- Penta-methyl octacosanoate (MNXM7626; biggM:pmocta)
- H2O (WATER; mnx:WATER), H2O, charge 0, SMILES [H]O[H]

The same reaction in each source database:
- BiGG FASm2802: CO2 CO2 + Coenzyme A + H2O H2O + 2 Nicotinamide adenine dinucleotide phosphate + Penta-methyl octacosanoate = 3 H+ + (S)-Methylmalonyl-CoA + 2 Nicotinamide adenine dinucleotide phosphate - reduced + Tetra-methyl hexacosanoate
- ModelSEED rxn10755 (fatty acid synthase - penta-methyl octacosanoic acid; FASm2802): 2 NADPH + 3 H+ + D-methylmalonyl-CoA + tetra-methyl hexacosanoate = H2O + 2 NADP + CoA + CO2 + penta-methyl octacosanoate
